Curated chemical-gene interactions, Comparative Toxicogenomics Database (part 12 of 24)
Organism: Homo sapiens

- [NOG protein co-treated with the compound co-treated with dorsomorphin co-treated with 4-(5-benzo(1,3)dioxol-5-yl-4-pyridin-2-yl-1H-imidazol-2-yl)benzamide] results in increased expression of KYNU mRNA (PMID 27188386)
- [NOG protein co-treated with the compound co-treated with dorsomorphin co-treated with 4-(5-benzo(1,3)dioxol-5-yl-4-pyridin-2-yl-1H-imidazol-2-yl)benzamide] results in increased expression of L1CAM mRNA (PMID 27188386)
- [NOG protein co-treated with the compound co-treated with dorsomorphin co-treated with 4-(5-benzo(1,3)dioxol-5-yl-4-pyridin-2-yl-1H-imidazol-2-yl)benzamide] results in decreased expression of L1TD1 mRNA (PMID 27188386)
- [NOG protein co-treated with the compound co-treated with dorsomorphin co-treated with 4-(5-benzo(1,3)dioxol-5-yl-4-pyridin-2-yl-1H-imidazol-2-yl)benzamide] results in increased expression of LACC1 mRNA (PMID 27188386)
- [NOG protein co-treated with the compound co-treated with dorsomorphin co-treated with 4-(5-benzo(1,3)dioxol-5-yl-4-pyridin-2-yl-1H-imidazol-2-yl)benzamide] results in increased expression of LACTB mRNA (PMID 27188386)
- [NOG protein co-treated with the compound co-treated with dorsomorphin co-treated with 4-(5-benzo(1,3)dioxol-5-yl-4-pyridin-2-yl-1H-imidazol-2-yl)benzamide] results in decreased expression of LAGE3 mRNA (PMID 27188386)
- [NOG protein co-treated with the compound co-treated with dorsomorphin co-treated with 4-(5-benzo(1,3)dioxol-5-yl-4-pyridin-2-yl-1H-imidazol-2-yl)benzamide] results in increased expression of LAMA5 mRNA (PMID 27188386)
- [NOG protein co-treated with the compound co-treated with dorsomorphin co-treated with 4-(5-benzo(1,3)dioxol-5-yl-4-pyridin-2-yl-1H-imidazol-2-yl)benzamide] results in increased expression of LAMB1 mRNA (PMID 27188386)
- [NOG protein co-treated with the compound co-treated with dorsomorphin co-treated with 4-(5-benzo(1,3)dioxol-5-yl-4-pyridin-2-yl-1H-imidazol-2-yl)benzamide] results in increased expression of LAMC2 mRNA (PMID 27188386)
- [NOG protein co-treated with the compound co-treated with dorsomorphin co-treated with 4-(5-benzo(1,3)dioxol-5-yl-4-pyridin-2-yl-1H-imidazol-2-yl)benzamide] results in increased expression of LAMP2 mRNA (PMID 27188386)
- [NOG protein co-treated with the compound co-treated with dorsomorphin co-treated with 4-(5-benzo(1,3)dioxol-5-yl-4-pyridin-2-yl-1H-imidazol-2-yl)benzamide] results in increased expression of LAMP3 mRNA (PMID 27188386)
- [NOG protein co-treated with the compound co-treated with dorsomorphin co-treated with 4-(5-benzo(1,3)dioxol-5-yl-4-pyridin-2-yl-1H-imidazol-2-yl)benzamide] results in decreased expression of LARGE2 mRNA (PMID 27188386)
- [NOG protein co-treated with the compound co-treated with dorsomorphin co-treated with 4-(5-benzo(1,3)dioxol-5-yl-4-pyridin-2-yl-1H-imidazol-2-yl)benzamide] results in increased expression of LARP1B mRNA (PMID 27188386)
- [NOG protein co-treated with the compound co-treated with dorsomorphin co-treated with 4-(5-benzo(1,3)dioxol-5-yl-4-pyridin-2-yl-1H-imidazol-2-yl)benzamide] results in increased expression of LARP6 mRNA (PMID 27188386)
- [NOG protein co-treated with the compound co-treated with dorsomorphin co-treated with 4-(5-benzo(1,3)dioxol-5-yl-4-pyridin-2-yl-1H-imidazol-2-yl)benzamide] results in decreased expression of LASP1NB mRNA (PMID 27188386)
- [NOG protein co-treated with the compound co-treated with dorsomorphin co-treated with 4-(5-benzo(1,3)dioxol-5-yl-4-pyridin-2-yl-1H-imidazol-2-yl)benzamide] results in increased expression of LAYN mRNA (PMID 27188386)
- [NOG protein co-treated with the compound co-treated with dorsomorphin co-treated with 4-(5-benzo(1,3)dioxol-5-yl-4-pyridin-2-yl-1H-imidazol-2-yl)benzamide] results in decreased expression of LCOR mRNA (PMID 27188386)
- [NOG protein co-treated with the compound co-treated with dorsomorphin co-treated with 4-(5-benzo(1,3)dioxol-5-yl-4-pyridin-2-yl-1H-imidazol-2-yl)benzamide] results in increased expression of LCP1 mRNA (PMID 27188386)
- [NOG protein co-treated with the compound co-treated with dorsomorphin co-treated with 4-(5-benzo(1,3)dioxol-5-yl-4-pyridin-2-yl-1H-imidazol-2-yl)benzamide] results in decreased expression of LCTL mRNA (PMID 27188386)
- [NOG protein co-treated with the compound co-treated with dorsomorphin co-treated with 4-(5-benzo(1,3)dioxol-5-yl-4-pyridin-2-yl-1H-imidazol-2-yl)benzamide] results in decreased expression of LDB2 mRNA (PMID 27188386)
- [NOG protein co-treated with the compound co-treated with dorsomorphin co-treated with 4-(5-benzo(1,3)dioxol-5-yl-4-pyridin-2-yl-1H-imidazol-2-yl)benzamide] results in decreased expression of LDHA mRNA (PMID 27188386)
- [NOG protein co-treated with the compound co-treated with dorsomorphin co-treated with 4-(5-benzo(1,3)dioxol-5-yl-4-pyridin-2-yl-1H-imidazol-2-yl)benzamide] results in decreased expression of LDLR mRNA (PMID 27188386)
- [NOG protein co-treated with the compound co-treated with dorsomorphin co-treated with 4-(5-benzo(1,3)dioxol-5-yl-4-pyridin-2-yl-1H-imidazol-2-yl)benzamide] results in decreased expression of LDLRAD3 mRNA (PMID 27188386)
- [NOG protein co-treated with the compound co-treated with dorsomorphin co-treated with 4-(5-benzo(1,3)dioxol-5-yl-4-pyridin-2-yl-1H-imidazol-2-yl)benzamide] results in decreased expression of LEMD1 mRNA (PMID 27188386)
- [NOG protein co-treated with the compound co-treated with dorsomorphin co-treated with 4-(5-benzo(1,3)dioxol-5-yl-4-pyridin-2-yl-1H-imidazol-2-yl)benzamide] results in increased expression of LEPR mRNA (PMID 27188386)
- [NOG protein co-treated with the compound co-treated with dorsomorphin co-treated with 4-(5-benzo(1,3)dioxol-5-yl-4-pyridin-2-yl-1H-imidazol-2-yl)benzamide] results in increased expression of LEPROT mRNA (PMID 27188386)
- [NOG protein co-treated with the compound co-treated with dorsomorphin co-treated with 4-(5-benzo(1,3)dioxol-5-yl-4-pyridin-2-yl-1H-imidazol-2-yl)benzamide] results in decreased expression of LFNG mRNA (PMID 27188386)
- [NOG protein co-treated with the compound co-treated with dorsomorphin co-treated with 4-(5-benzo(1,3)dioxol-5-yl-4-pyridin-2-yl-1H-imidazol-2-yl)benzamide] results in decreased expression of LGALS1 mRNA (PMID 27188386)
- [NOG protein co-treated with the compound co-treated with dorsomorphin co-treated with 4-(5-benzo(1,3)dioxol-5-yl-4-pyridin-2-yl-1H-imidazol-2-yl)benzamide] results in increased expression of LGALS3 mRNA (PMID 27188386)
- [NOG protein co-treated with the compound co-treated with dorsomorphin co-treated with 4-(5-benzo(1,3)dioxol-5-yl-4-pyridin-2-yl-1H-imidazol-2-yl)benzamide] results in increased expression of LGALS8 mRNA (PMID 27188386)
- [NOG protein co-treated with the compound co-treated with dorsomorphin co-treated with 4-(5-benzo(1,3)dioxol-5-yl-4-pyridin-2-yl-1H-imidazol-2-yl)benzamide] results in decreased expression of LGR4 mRNA (PMID 27188386)
- [NOG protein co-treated with the compound co-treated with dorsomorphin co-treated with 4-(5-benzo(1,3)dioxol-5-yl-4-pyridin-2-yl-1H-imidazol-2-yl)benzamide] results in decreased expression of LHFPL4 mRNA (PMID 27188386)
- [NOG protein co-treated with the compound co-treated with dorsomorphin co-treated with 4-(5-benzo(1,3)dioxol-5-yl-4-pyridin-2-yl-1H-imidazol-2-yl)benzamide] results in increased expression of LHFPL6 mRNA (PMID 27188386)
- [NOG protein co-treated with the compound co-treated with dorsomorphin co-treated with 4-(5-benzo(1,3)dioxol-5-yl-4-pyridin-2-yl-1H-imidazol-2-yl)benzamide] results in decreased expression of LHX2 mRNA (PMID 27188386)
- [NOG protein co-treated with the compound co-treated with dorsomorphin co-treated with 4-(5-benzo(1,3)dioxol-5-yl-4-pyridin-2-yl-1H-imidazol-2-yl)benzamide] results in decreased expression of LHX9 mRNA (PMID 27188386)
- [NOG protein co-treated with the compound co-treated with dorsomorphin co-treated with 4-(5-benzo(1,3)dioxol-5-yl-4-pyridin-2-yl-1H-imidazol-2-yl)benzamide] results in increased expression of LIFR mRNA (PMID 27188386)
- [NOG protein co-treated with the compound co-treated with dorsomorphin co-treated with 4-(5-benzo(1,3)dioxol-5-yl-4-pyridin-2-yl-1H-imidazol-2-yl)benzamide] results in increased expression of LIG4 mRNA (PMID 27188386)
- [NOG protein co-treated with the compound co-treated with dorsomorphin co-treated with 4-(5-benzo(1,3)dioxol-5-yl-4-pyridin-2-yl-1H-imidazol-2-yl)benzamide] results in decreased expression of LIM2 mRNA (PMID 27188386)
- [NOG protein co-treated with the compound co-treated with dorsomorphin co-treated with 4-(5-benzo(1,3)dioxol-5-yl-4-pyridin-2-yl-1H-imidazol-2-yl)benzamide] results in increased expression of LIMA1 mRNA (PMID 27188386)
- [NOG protein co-treated with the compound co-treated with dorsomorphin co-treated with 4-(5-benzo(1,3)dioxol-5-yl-4-pyridin-2-yl-1H-imidazol-2-yl)benzamide] results in increased expression of LIMCH1 mRNA (PMID 27188386)
- [NOG protein co-treated with the compound co-treated with dorsomorphin co-treated with 4-(5-benzo(1,3)dioxol-5-yl-4-pyridin-2-yl-1H-imidazol-2-yl)benzamide] results in decreased expression of LIN7A mRNA (PMID 27188386)
- [NOG protein co-treated with the compound co-treated with dorsomorphin co-treated with 4-(5-benzo(1,3)dioxol-5-yl-4-pyridin-2-yl-1H-imidazol-2-yl)benzamide] results in increased expression of LINC00261 mRNA (PMID 27188386)
- [NOG protein co-treated with the compound co-treated with dorsomorphin co-treated with 4-(5-benzo(1,3)dioxol-5-yl-4-pyridin-2-yl-1H-imidazol-2-yl)benzamide] results in increased expression of LINC00472 mRNA (PMID 27188386)
- [NOG protein co-treated with the compound co-treated with dorsomorphin co-treated with 4-(5-benzo(1,3)dioxol-5-yl-4-pyridin-2-yl-1H-imidazol-2-yl)benzamide] results in decreased expression of LINC00515 mRNA (PMID 27188386)
- [NOG protein co-treated with the compound co-treated with dorsomorphin co-treated with 4-(5-benzo(1,3)dioxol-5-yl-4-pyridin-2-yl-1H-imidazol-2-yl)benzamide] results in decreased expression of LINC00526 mRNA (PMID 27188386)
- [NOG protein co-treated with the compound co-treated with dorsomorphin co-treated with 4-(5-benzo(1,3)dioxol-5-yl-4-pyridin-2-yl-1H-imidazol-2-yl)benzamide] results in increased expression of LINC00597 mRNA (PMID 27188386)
- [NOG protein co-treated with the compound co-treated with dorsomorphin co-treated with 4-(5-benzo(1,3)dioxol-5-yl-4-pyridin-2-yl-1H-imidazol-2-yl)benzamide] results in decreased expression of LINC00623 mRNA (PMID 27188386)
- [NOG protein co-treated with the compound co-treated with dorsomorphin co-treated with 4-(5-benzo(1,3)dioxol-5-yl-4-pyridin-2-yl-1H-imidazol-2-yl)benzamide] results in decreased expression of LINC00663 mRNA (PMID 27188386)
- [NOG protein co-treated with the compound co-treated with dorsomorphin co-treated with 4-(5-benzo(1,3)dioxol-5-yl-4-pyridin-2-yl-1H-imidazol-2-yl)benzamide] results in decreased expression of LINC00664 mRNA (PMID 27188386)
- [NOG protein co-treated with the compound co-treated with dorsomorphin co-treated with 4-(5-benzo(1,3)dioxol-5-yl-4-pyridin-2-yl-1H-imidazol-2-yl)benzamide] results in decreased expression of LINC00847 mRNA (PMID 27188386)
- [NOG protein co-treated with the compound co-treated with dorsomorphin co-treated with 4-(5-benzo(1,3)dioxol-5-yl-4-pyridin-2-yl-1H-imidazol-2-yl)benzamide] results in decreased expression of LINC00926 mRNA (PMID 27188386)
- [NOG protein co-treated with the compound co-treated with dorsomorphin co-treated with 4-(5-benzo(1,3)dioxol-5-yl-4-pyridin-2-yl-1H-imidazol-2-yl)benzamide] results in increased expression of LINC01003 mRNA (PMID 27188386)
- [NOG protein co-treated with the compound co-treated with dorsomorphin co-treated with 4-(5-benzo(1,3)dioxol-5-yl-4-pyridin-2-yl-1H-imidazol-2-yl)benzamide] results in increased expression of LINC01088 mRNA (PMID 27188386)
- [NOG protein co-treated with the compound co-treated with dorsomorphin co-treated with 4-(5-benzo(1,3)dioxol-5-yl-4-pyridin-2-yl-1H-imidazol-2-yl)benzamide] results in increased expression of LINC01128 mRNA (PMID 27188386)
- [NOG protein co-treated with the compound co-treated with dorsomorphin co-treated with 4-(5-benzo(1,3)dioxol-5-yl-4-pyridin-2-yl-1H-imidazol-2-yl)benzamide] results in increased expression of LINC01139 mRNA (PMID 27188386)
- [NOG protein co-treated with the compound co-treated with dorsomorphin co-treated with 4-(5-benzo(1,3)dioxol-5-yl-4-pyridin-2-yl-1H-imidazol-2-yl)benzamide] results in increased expression of LINC01208 mRNA (PMID 27188386)
- [NOG protein co-treated with the compound co-treated with dorsomorphin co-treated with 4-(5-benzo(1,3)dioxol-5-yl-4-pyridin-2-yl-1H-imidazol-2-yl)benzamide] results in decreased expression of LINC01234 mRNA (PMID 27188386)
- [NOG protein co-treated with the compound co-treated with dorsomorphin co-treated with 4-(5-benzo(1,3)dioxol-5-yl-4-pyridin-2-yl-1H-imidazol-2-yl)benzamide] results in decreased expression of LINC01560 mRNA (PMID 27188386)
- [NOG protein co-treated with the compound co-treated with dorsomorphin co-treated with 4-(5-benzo(1,3)dioxol-5-yl-4-pyridin-2-yl-1H-imidazol-2-yl)benzamide] results in increased expression of LINC01963 mRNA (PMID 27188386)
- [NOG protein co-treated with the compound co-treated with dorsomorphin co-treated with 4-(5-benzo(1,3)dioxol-5-yl-4-pyridin-2-yl-1H-imidazol-2-yl)benzamide] results in decreased expression of LINC02210 mRNA (PMID 27188386)
- [NOG protein co-treated with the compound co-treated with dorsomorphin co-treated with 4-(5-benzo(1,3)dioxol-5-yl-4-pyridin-2-yl-1H-imidazol-2-yl)benzamide] results in increased expression of LINC-PINT mRNA (PMID 27188386)
- [NOG protein co-treated with the compound co-treated with dorsomorphin co-treated with 4-(5-benzo(1,3)dioxol-5-yl-4-pyridin-2-yl-1H-imidazol-2-yl)benzamide] results in decreased expression of LINGO1 mRNA (PMID 27188386)
- [NOG protein co-treated with the compound co-treated with dorsomorphin co-treated with 4-(5-benzo(1,3)dioxol-5-yl-4-pyridin-2-yl-1H-imidazol-2-yl)benzamide] results in increased expression of LIPH mRNA (PMID 27188386)
- [NOG protein co-treated with the compound co-treated with dorsomorphin co-treated with 4-(5-benzo(1,3)dioxol-5-yl-4-pyridin-2-yl-1H-imidazol-2-yl)benzamide] results in decreased expression of LMAN1 mRNA (PMID 27188386)
- [NOG protein co-treated with the compound co-treated with dorsomorphin co-treated with 4-(5-benzo(1,3)dioxol-5-yl-4-pyridin-2-yl-1H-imidazol-2-yl)benzamide] results in increased expression of LMBRD1 mRNA (PMID 27188386)
- [NOG protein co-treated with the compound co-treated with dorsomorphin co-treated with 4-(5-benzo(1,3)dioxol-5-yl-4-pyridin-2-yl-1H-imidazol-2-yl)benzamide] results in increased expression of LMNA mRNA (PMID 27188386)
- [NOG protein co-treated with the compound co-treated with dorsomorphin co-treated with 4-(5-benzo(1,3)dioxol-5-yl-4-pyridin-2-yl-1H-imidazol-2-yl)benzamide] results in decreased expression of LMO1 mRNA (PMID 27188386)
- [NOG protein co-treated with the compound co-treated with dorsomorphin co-treated with 4-(5-benzo(1,3)dioxol-5-yl-4-pyridin-2-yl-1H-imidazol-2-yl)benzamide] results in decreased expression of LMO2 mRNA (PMID 27188386)
- [NOG protein co-treated with the compound co-treated with dorsomorphin co-treated with 4-(5-benzo(1,3)dioxol-5-yl-4-pyridin-2-yl-1H-imidazol-2-yl)benzamide] results in decreased expression of LMO3 mRNA (PMID 27188386)
- [NOG protein co-treated with the compound co-treated with dorsomorphin co-treated with 4-(5-benzo(1,3)dioxol-5-yl-4-pyridin-2-yl-1H-imidazol-2-yl)benzamide] results in decreased expression of LMO4 mRNA (PMID 27188386)
- [NOG protein co-treated with the compound co-treated with dorsomorphin co-treated with 4-(5-benzo(1,3)dioxol-5-yl-4-pyridin-2-yl-1H-imidazol-2-yl)benzamide] results in increased expression of LMO7 mRNA (PMID 27188386)
- [NOG protein co-treated with the compound co-treated with dorsomorphin co-treated with 4-(5-benzo(1,3)dioxol-5-yl-4-pyridin-2-yl-1H-imidazol-2-yl)benzamide] results in increased expression of LNPEP mRNA (PMID 27188386)
- [NOG protein co-treated with the compound co-treated with dorsomorphin co-treated with 4-(5-benzo(1,3)dioxol-5-yl-4-pyridin-2-yl-1H-imidazol-2-yl)benzamide] results in increased expression of LNX1 mRNA (PMID 27188386)
- [NOG protein co-treated with the compound co-treated with dorsomorphin co-treated with 4-(5-benzo(1,3)dioxol-5-yl-4-pyridin-2-yl-1H-imidazol-2-yl)benzamide] results in increased expression of LONP2 mRNA (PMID 27188386)
- [NOG protein co-treated with the compound co-treated with dorsomorphin co-treated with 4-(5-benzo(1,3)dioxol-5-yl-4-pyridin-2-yl-1H-imidazol-2-yl)benzamide] results in increased expression of LOX mRNA (PMID 27188386)
- [NOG protein co-treated with the compound co-treated with dorsomorphin co-treated with 4-(5-benzo(1,3)dioxol-5-yl-4-pyridin-2-yl-1H-imidazol-2-yl)benzamide] results in decreased expression of LPAR1 mRNA (PMID 27188386)
- [NOG protein co-treated with the compound co-treated with dorsomorphin co-treated with 4-(5-benzo(1,3)dioxol-5-yl-4-pyridin-2-yl-1H-imidazol-2-yl)benzamide] results in decreased expression of LPAR3 mRNA (PMID 27188386)
- [NOG protein co-treated with the compound co-treated with dorsomorphin co-treated with 4-(5-benzo(1,3)dioxol-5-yl-4-pyridin-2-yl-1H-imidazol-2-yl)benzamide] results in decreased expression of LPAR4 mRNA (PMID 27188386)
- [NOG protein co-treated with the compound co-treated with dorsomorphin co-treated with 4-(5-benzo(1,3)dioxol-5-yl-4-pyridin-2-yl-1H-imidazol-2-yl)benzamide] results in increased expression of LPAR6 mRNA (PMID 27188386)
- [NOG protein co-treated with the compound co-treated with dorsomorphin co-treated with 4-(5-benzo(1,3)dioxol-5-yl-4-pyridin-2-yl-1H-imidazol-2-yl)benzamide] results in increased expression of LPP mRNA (PMID 27188386)
- [NOG protein co-treated with the compound co-treated with dorsomorphin co-treated with 4-(5-benzo(1,3)dioxol-5-yl-4-pyridin-2-yl-1H-imidazol-2-yl)benzamide] results in decreased expression of LRAT mRNA (PMID 27188386)
- [NOG protein co-treated with the compound co-treated with dorsomorphin co-treated with 4-(5-benzo(1,3)dioxol-5-yl-4-pyridin-2-yl-1H-imidazol-2-yl)benzamide] results in increased expression of LRATD1 mRNA (PMID 27188386)
- [NOG protein co-treated with the compound co-treated with dorsomorphin co-treated with 4-(5-benzo(1,3)dioxol-5-yl-4-pyridin-2-yl-1H-imidazol-2-yl)benzamide] results in increased expression of LRCH1 mRNA (PMID 27188386)
- [NOG protein co-treated with the compound co-treated with dorsomorphin co-treated with 4-(5-benzo(1,3)dioxol-5-yl-4-pyridin-2-yl-1H-imidazol-2-yl)benzamide] results in decreased expression of LRIG1 mRNA (PMID 27188386)
- [NOG protein co-treated with the compound co-treated with dorsomorphin co-treated with 4-(5-benzo(1,3)dioxol-5-yl-4-pyridin-2-yl-1H-imidazol-2-yl)benzamide] results in increased expression of LRP10 mRNA (PMID 27188386)
- [NOG protein co-treated with the compound co-treated with dorsomorphin co-treated with 4-(5-benzo(1,3)dioxol-5-yl-4-pyridin-2-yl-1H-imidazol-2-yl)benzamide] results in increased expression of LRP11 mRNA (PMID 27188386)
- [NOG protein co-treated with the compound co-treated with dorsomorphin co-treated with 4-(5-benzo(1,3)dioxol-5-yl-4-pyridin-2-yl-1H-imidazol-2-yl)benzamide] results in decreased expression of LRP6 mRNA (PMID 27188386)
- [NOG protein co-treated with the compound co-treated with dorsomorphin co-treated with 4-(5-benzo(1,3)dioxol-5-yl-4-pyridin-2-yl-1H-imidazol-2-yl)benzamide] results in decreased expression of LRP8 mRNA (PMID 27188386)
- [NOG protein co-treated with the compound co-treated with dorsomorphin co-treated with 4-(5-benzo(1,3)dioxol-5-yl-4-pyridin-2-yl-1H-imidazol-2-yl)benzamide] results in decreased expression of LRRC20 mRNA (PMID 27188386)
- [NOG protein co-treated with the compound co-treated with dorsomorphin co-treated with 4-(5-benzo(1,3)dioxol-5-yl-4-pyridin-2-yl-1H-imidazol-2-yl)benzamide] results in increased expression of LRRC28 mRNA (PMID 27188386)
- [NOG protein co-treated with the compound co-treated with dorsomorphin co-treated with 4-(5-benzo(1,3)dioxol-5-yl-4-pyridin-2-yl-1H-imidazol-2-yl)benzamide] results in decreased expression of LRRC34 mRNA (PMID 27188386)
- [NOG protein co-treated with the compound co-treated with dorsomorphin co-treated with 4-(5-benzo(1,3)dioxol-5-yl-4-pyridin-2-yl-1H-imidazol-2-yl)benzamide] results in decreased expression of LRRC3B mRNA (PMID 27188386)
- [NOG protein co-treated with the compound co-treated with dorsomorphin co-treated with 4-(5-benzo(1,3)dioxol-5-yl-4-pyridin-2-yl-1H-imidazol-2-yl)benzamide] results in decreased expression of LRRC4C mRNA (PMID 27188386)
- [NOG protein co-treated with the compound co-treated with dorsomorphin co-treated with 4-(5-benzo(1,3)dioxol-5-yl-4-pyridin-2-yl-1H-imidazol-2-yl)benzamide] results in decreased expression of LRRC55 mRNA (PMID 27188386)
- [NOG protein co-treated with the compound co-treated with dorsomorphin co-treated with 4-(5-benzo(1,3)dioxol-5-yl-4-pyridin-2-yl-1H-imidazol-2-yl)benzamide] results in increased expression of LRRC69 mRNA (PMID 27188386)
- [NOG protein co-treated with the compound co-treated with dorsomorphin co-treated with 4-(5-benzo(1,3)dioxol-5-yl-4-pyridin-2-yl-1H-imidazol-2-yl)benzamide] results in decreased expression of LRRC8B mRNA (PMID 27188386)
- [NOG protein co-treated with the compound co-treated with dorsomorphin co-treated with 4-(5-benzo(1,3)dioxol-5-yl-4-pyridin-2-yl-1H-imidazol-2-yl)benzamide] results in increased expression of LRRC8C mRNA (PMID 27188386)
- [NOG protein co-treated with the compound co-treated with dorsomorphin co-treated with 4-(5-benzo(1,3)dioxol-5-yl-4-pyridin-2-yl-1H-imidazol-2-yl)benzamide] results in increased expression of LRRFIP1 mRNA (PMID 27188386)
- [NOG protein co-treated with the compound co-treated with dorsomorphin co-treated with 4-(5-benzo(1,3)dioxol-5-yl-4-pyridin-2-yl-1H-imidazol-2-yl)benzamide] results in increased expression of LRRN3 mRNA (PMID 27188386)
- [NOG protein co-treated with the compound co-treated with dorsomorphin co-treated with 4-(5-benzo(1,3)dioxol-5-yl-4-pyridin-2-yl-1H-imidazol-2-yl)benzamide] results in decreased expression of LRRTM4 mRNA (PMID 27188386)
- [NOG protein co-treated with the compound co-treated with dorsomorphin co-treated with 4-(5-benzo(1,3)dioxol-5-yl-4-pyridin-2-yl-1H-imidazol-2-yl)benzamide] results in decreased expression of LSAMP mRNA (PMID 27188386)
- [NOG protein co-treated with the compound co-treated with dorsomorphin co-treated with 4-(5-benzo(1,3)dioxol-5-yl-4-pyridin-2-yl-1H-imidazol-2-yl)benzamide] results in decreased expression of LTA4H mRNA (PMID 27188386)
- [NOG protein co-treated with the compound co-treated with dorsomorphin co-treated with 4-(5-benzo(1,3)dioxol-5-yl-4-pyridin-2-yl-1H-imidazol-2-yl)benzamide] results in decreased expression of LTBP4 mRNA (PMID 27188386)
- [NOG protein co-treated with the compound co-treated with dorsomorphin co-treated with 4-(5-benzo(1,3)dioxol-5-yl-4-pyridin-2-yl-1H-imidazol-2-yl)benzamide] results in increased expression of LUM mRNA (PMID 27188386)
- [NOG protein co-treated with the compound co-treated with dorsomorphin co-treated with 4-(5-benzo(1,3)dioxol-5-yl-4-pyridin-2-yl-1H-imidazol-2-yl)benzamide] results in increased expression of LY6K mRNA (PMID 27188386)
- [NOG protein co-treated with the compound co-treated with dorsomorphin co-treated with 4-(5-benzo(1,3)dioxol-5-yl-4-pyridin-2-yl-1H-imidazol-2-yl)benzamide] results in increased expression of LY96 mRNA (PMID 27188386)
- [NOG protein co-treated with the compound co-treated with dorsomorphin co-treated with 4-(5-benzo(1,3)dioxol-5-yl-4-pyridin-2-yl-1H-imidazol-2-yl)benzamide] results in increased expression of LYN mRNA (PMID 27188386)
- [NOG protein co-treated with the compound co-treated with dorsomorphin co-treated with 4-(5-benzo(1,3)dioxol-5-yl-4-pyridin-2-yl-1H-imidazol-2-yl)benzamide] results in increased expression of LYPD1 mRNA (PMID 27188386)
- [NOG protein co-treated with the compound co-treated with dorsomorphin co-treated with 4-(5-benzo(1,3)dioxol-5-yl-4-pyridin-2-yl-1H-imidazol-2-yl)benzamide] results in increased expression of LYPD6 mRNA (PMID 27188386)
- [NOG protein co-treated with the compound co-treated with dorsomorphin co-treated with 4-(5-benzo(1,3)dioxol-5-yl-4-pyridin-2-yl-1H-imidazol-2-yl)benzamide] results in increased expression of LYPD6B mRNA (PMID 27188386)
- [NOG protein co-treated with the compound co-treated with dorsomorphin co-treated with 4-(5-benzo(1,3)dioxol-5-yl-4-pyridin-2-yl-1H-imidazol-2-yl)benzamide] results in increased expression of LZTS1 mRNA (PMID 27188386)
- [NOG protein co-treated with the compound co-treated with dorsomorphin co-treated with 4-(5-benzo(1,3)dioxol-5-yl-4-pyridin-2-yl-1H-imidazol-2-yl)benzamide] results in decreased expression of MAB21L2 mRNA (PMID 27188386)
- [NOG protein co-treated with the compound co-treated with dorsomorphin co-treated with 4-(5-benzo(1,3)dioxol-5-yl-4-pyridin-2-yl-1H-imidazol-2-yl)benzamide] results in increased expression of MACC1 mRNA (PMID 27188386)
- [NOG protein co-treated with the compound co-treated with dorsomorphin co-treated with 4-(5-benzo(1,3)dioxol-5-yl-4-pyridin-2-yl-1H-imidazol-2-yl)benzamide] results in decreased expression of MACROD1 mRNA (PMID 27188386)
- [NOG protein co-treated with the compound co-treated with dorsomorphin co-treated with 4-(5-benzo(1,3)dioxol-5-yl-4-pyridin-2-yl-1H-imidazol-2-yl)benzamide] results in decreased expression of MACROD2 mRNA (PMID 27188386)
- [NOG protein co-treated with the compound co-treated with dorsomorphin co-treated with 4-(5-benzo(1,3)dioxol-5-yl-4-pyridin-2-yl-1H-imidazol-2-yl)benzamide] results in increased expression of MAFB mRNA (PMID 27188386)
- [NOG protein co-treated with the compound co-treated with dorsomorphin co-treated with 4-(5-benzo(1,3)dioxol-5-yl-4-pyridin-2-yl-1H-imidazol-2-yl)benzamide] results in increased expression of MAFF mRNA (PMID 27188386)
- [NOG protein co-treated with the compound co-treated with dorsomorphin co-treated with 4-(5-benzo(1,3)dioxol-5-yl-4-pyridin-2-yl-1H-imidazol-2-yl)benzamide] results in increased expression of MAFG mRNA (PMID 27188386)
- [NOG protein co-treated with the compound co-treated with dorsomorphin co-treated with 4-(5-benzo(1,3)dioxol-5-yl-4-pyridin-2-yl-1H-imidazol-2-yl)benzamide] results in increased expression of MAFK mRNA (PMID 27188386)
- [NOG protein co-treated with the compound co-treated with dorsomorphin co-treated with 4-(5-benzo(1,3)dioxol-5-yl-4-pyridin-2-yl-1H-imidazol-2-yl)benzamide] results in increased expression of MAGI2 mRNA (PMID 27188386)
- [NOG protein co-treated with the compound co-treated with dorsomorphin co-treated with 4-(5-benzo(1,3)dioxol-5-yl-4-pyridin-2-yl-1H-imidazol-2-yl)benzamide] results in increased expression of MAGI2-AS3 mRNA (PMID 27188386)
- [NOG protein co-treated with the compound co-treated with dorsomorphin co-treated with 4-(5-benzo(1,3)dioxol-5-yl-4-pyridin-2-yl-1H-imidazol-2-yl)benzamide] results in decreased expression of MAGI3 mRNA (PMID 27188386)
- [NOG protein co-treated with the compound co-treated with dorsomorphin co-treated with 4-(5-benzo(1,3)dioxol-5-yl-4-pyridin-2-yl-1H-imidazol-2-yl)benzamide] results in decreased expression of MAGOHB mRNA (PMID 27188386)
- [NOG protein co-treated with the compound co-treated with dorsomorphin co-treated with 4-(5-benzo(1,3)dioxol-5-yl-4-pyridin-2-yl-1H-imidazol-2-yl)benzamide] results in decreased expression of MAK mRNA (PMID 27188386)
- [NOG protein co-treated with the compound co-treated with dorsomorphin co-treated with 4-(5-benzo(1,3)dioxol-5-yl-4-pyridin-2-yl-1H-imidazol-2-yl)benzamide] results in increased expression of MAL2 mRNA (PMID 27188386)
- [NOG protein co-treated with the compound co-treated with dorsomorphin co-treated with 4-(5-benzo(1,3)dioxol-5-yl-4-pyridin-2-yl-1H-imidazol-2-yl)benzamide] results in increased expression of MALT1 mRNA (PMID 27188386)
- [NOG protein co-treated with the compound co-treated with dorsomorphin co-treated with 4-(5-benzo(1,3)dioxol-5-yl-4-pyridin-2-yl-1H-imidazol-2-yl)benzamide] results in increased expression of MAMDC2 mRNA (PMID 27188386)
- [NOG protein co-treated with the compound co-treated with dorsomorphin co-treated with 4-(5-benzo(1,3)dioxol-5-yl-4-pyridin-2-yl-1H-imidazol-2-yl)benzamide] results in increased expression of MAML2 mRNA (PMID 27188386)
- [NOG protein co-treated with the compound co-treated with dorsomorphin co-treated with 4-(5-benzo(1,3)dioxol-5-yl-4-pyridin-2-yl-1H-imidazol-2-yl)benzamide] results in increased expression of MAN1A1 mRNA (PMID 27188386)
- [NOG protein co-treated with the compound co-treated with dorsomorphin co-treated with 4-(5-benzo(1,3)dioxol-5-yl-4-pyridin-2-yl-1H-imidazol-2-yl)benzamide] results in increased expression of MAN1A2 mRNA (PMID 27188386)
- [NOG protein co-treated with the compound co-treated with dorsomorphin co-treated with 4-(5-benzo(1,3)dioxol-5-yl-4-pyridin-2-yl-1H-imidazol-2-yl)benzamide] results in decreased expression of MAN1C1 mRNA (PMID 27188386)

Compound: Phenylmercuric Acetate (MeSH D010662)
